Xylene degradation in Corynebacterium striatum
Subsystem of iCstr1116FB23 (BioModels MODEL2304270004), a genome-scale metabolic model of Corynebacterium striatum. It holds 1 reaction.

reaction | equation | compartment | EC | gene rule | PMID
HOPNTAL: 4-hydroxy-2-oxopentanoate aldolase | 4-Hydroxy-2-oxopentanoate => Acetaldehyde + Pyruvate | default | 4.1.2.n4, 4.1.3.39 | - | -